ESR1-CEBPB complex

Organism: Homo sapiens

Subunits
CCAAT/enhancer-binding protein beta (CEBPB, UniProt P17676). Important transcription factor regulating the expression of genes involved in immune and inflammatory responses. Binds to regulatory regions of several acute-phase and cytokines genes and probably plays a role in the regulation of acute-phase reaction, inflammation and hemopoiesis. The consensus recognition site is 5'-T[TG]NNGNAA[TG]-3'. Plays an important role in adipose tissue differentiation. Regulates the transcriptional induction of peroxisome proliferator-activated receptor gamma (PPARG) as well as other adipogenesis key player genes.
Estrogen receptor (ESR1, UniProt P03372). Nuclear hormone receptor. The steroid hormones and their receptors are involved in the regulation of eukaryotic gene expression and affect cellular proliferation and differentiation in target tissues. Can activate the transcriptional activity of TFF1